BDH2 (Homo sapiens): relations recorded in HumanCyc
The pairs below are inferred automatically from reactions and complexes. Any citations are for those, not for the pair itself.

BDH2 catalyses a step that follows the step catalysed by ADHFE1 [PMID 16380372]; FAH [PMID 1998338, 2195095, 16380372]; SLC16A1 [PMID 16380372]; SLC16A7 [PMID 16380372]; SLC16A8 [PMID 16380372].
BDH2 catalyses a step that precedes the step catalysed by AACS [PMID 7061490, 12623130, 16380372, 20102333, 23396451].